hypothetical protein (PA4287)

Organism: Pseudomonas aeruginosa PAO1
Location: Cytoplasmic Membrane

Gene Ontology
Component: membrane